Organism: Arabidopsis thaliana
Source: PlantGSEA

Genes (311):
CYP71B26, AT3G59940, CAX3, AT1G71950, AT3G23910, AT1G35290, AT2G25450, AT5G43770, AT5G04750, AT1G19130, PAP2, AT1G07500, SEX4, AT2G21820, AT3G13175, UGT71C2, HK1, AT1G60890, AT1G53070, AT3G03330, AT5G14500, AT4G27900, AT1G04350, AT5G47130, LPR1,
AT1G54870, AT1G19530, AT5G64250, UGT76E12, D-CDES, AT5G07330, AT4G14090, AT3G18960, ABCF5, AIL6, AT5G22470, AT5G65960, AT3G22490, AT1G33970, CCL, AT2G29340, ACP1, AT1G27990, UMAMIT6, NHL1, HAI2, GASA2, RHF2A, AT5G64780, AT1G08180,
AT1G28100, AT2G47710, RNS1, AT3G29180, AT1G31710, AT5G36160, PLA2-ALPHA, ARPN, GSTL3, AT1G11700, SESA5, GLYI7, AT1G60590, AT5G42850, AT1G78780, RFNR2, AT4G37550, CuAO1, CYP81D1, ASG4, AT1G68660, AT1G48510, AT2G38465, AT5G57790, AT3G18280,
AT1G80360, AT3G17020, AT3G24180, AAE7, GA20OX2, AT5G61510, AT5G39220, AT1G03495, SCPL45, MGL, GID1A, AT5G46230, BETA-TIP, AT3G01520, AT2G37750, YLS2, AT1G21520, AT1G65090, AT2G25890, AT3G23570, PFK3, ACR9, AT3G04320, AT2G43200, AT2G39980,
AT2G24420, CCP2, ESM1, NADP-ME1, AT2G43540, UPM1, CRU2, CYSD2, AT5G18200, DJ1B, AT1G14890, MBD11, GSTF3, ALDH2B4, AT2G45290, TIP3;1, OZF2, AT2G03330, GLIP7, VTE1, CYP704A2, AGO9, ST2A, THI1, BGLU44,
AT1G16850, PGM, PER1, AT4G39130, TBL36, DHAR1, G6PD6, UGT84A3, VEP1, AT1G47980, APG8H, CRL, AT4G36700, CYP89A2, AT3G22550, ATS3, AT5G66120, CYSB, DYL1, ERD7, E12A11, AT5G15780, AKR4C8, AT5G01670, AT4G33150,
EXL2, ZFHD1, AT1G52100, AT3G58450, AT4G30650, ATS1, AT3G26770, AT5G67490, APS4, AT4G31830, AT4G10910, AT5G62800, AT1G72940, AT5G60460, AT5G66590, LEA, AT4G36600, AT5G19860, AT5G22580, SUC5, AT5G49555, AT5G14120, SYP51, AT1G33780, AT5G65040,
HIPP27, AT4G09500, AT5G51970, AT4G30020, AT3G02910, AT3G58690, AT4G02360, DI19, AT3G01570, AT4G04630, RAB18, AT5G38980, CRU3, AT3G58200, AT4G26940, OLEO4, BT4, SLY1, AT3G60290, UPI, AT4G27130, AT2G38905, AT1G15740, AT5G50915, OLEO1,
MEE59, AT4G36010, RABA5b, AT1G56190, CRA1, MT2A, AT5G14940, IDD1, AT3G01590, AGAL1, BRXL4, GLX2-5, LTI30, AT2G43530, NYE1, AT3G05260, AT2G26440, SESA1, AT4G15390, OLEO2, CYN, AT3G10200, SK2, AT1G62290, FHY1,
HIS1-3, AT3G14360, TSPO, MBD7, AT1G53560, PMSR3, AT1G15170, AT4G22870, CRL1, 4CL3, UAH, AT2G28790, AT1G54860, AT5G07040, ZIFL1, AT3G56350, AT1G25275, ATKDSA2, AT3G15290, MYB56, AT3G18570, AT1G71080, AT5G03880, HSD1, GSTF12,
LEA14, UF3GT, FDH, AT1G56220, MYB13, AT5G45690, CML41, AT4G33780, F3H, AT5G58375, AT5G01300, THA1, HB-7, NPC6, ATG8F, AT4G02920, PAP85, AT5G49120, AT4G38810, AT1G68240, AT1G73380, AOC4, ALDH12A1, AT5G61590, NET1B,
AT1G05510, TRA2, ELF5A-3, SK41, AT1G74410, AT4G32290, AAC3, AT5G57785, GDH1, AT5G16450, AT1G03030, AT1G02305, CAX1, ETFBETA, AT3G14060, AT3G01920, AT4G38090, GLB1, GASA3, SULTR4;2, DFR, AT3G60690, PANB2, LysoPL2, PAL1,
AT2G28490, UP6, AT1G52720, SKP2B, AT5G10580, EM1, HGL1, ATPXG2, AT5G52420, AO1, AT1G62500

Increase of effect of pkl and of uniconazole on transcript level of gene . (Table S 5 PubmedID:18539592)

Gene list: ZHANG_PKL_UNICONAZOLE_UP
CHD3 proteins are atP-dependent chromatin remodelers that contribute to repression of developmentally regulated genes in both animal and plant systems. In animals, this repression has been linked to a multi-subunit complex, Mi-2/NuRD, whose constituents include a CHD3 protein, a histone deacetylase, and a methyl-CpG-binding domain protein. In Arabidopsis, PICKLE (PKL) codes for a CHD3 protein that acts during germination to repress expression of seed-associated genes. Repression of seed-associated traits is promoted in pkl seedlings by the plant growth regulator gibberellin (GA). We undertook a microarray analysis to determine how PKL and GA act to promote the transition from seed to seedling. We found that PKL and GA act in separate pathways to repress expression of seed-specific genes. Comparison of genomic Datasets revealed that PKL-dependent genes are enriched for trimethylation of histone H3 lysine 27 (H3K27me3), a repressive epigenetic mark. Chromatin immunoprecipitation studies demonstrate that PKL promotes H3K27me3 in both germinating seedlings and in adult plants but do not identify a connection between PKL-dependent expression and acetylation levels. Taken together, our analyses illuminate a new pathway by which CHD3 remodelers contribute to repression in eukaryotes.
Authors: Liming Lai and Xijin Ge
Collection: Literature
